A lipid-related gene of Homo sapiens (LIPID MAPS Proteome Database).

EC Number: 3.1.4.11
Summary: The protein encoded by this gene is a member of the phosphoinositide-specific phospholipase C family. Members in this family, classified into six isotypes that are tissue- and organ-specific, hydrolyze phosphatidylinositol 4,5-bisphosphate just before the phosphate group to yield diacylglycerol and inositol 1,4,5-trisphosphate. This protein localizes to the acrosome in spermatozoa and elicits Ca(2+) oscillations and egg activation during fertilization that leads to early embryonic development. Alternative splicing results in multiple transcript variants. [provided by RefSeq, Aug 2012]
Catalytic Activity: 1-phosphatidyl-1D-myo-inositol 4,5- bisphosphate + H(2)O = 1D-myo-inositol 1,4,5-trisphosphate + diacylglycerol.
Cofactor: Name=Ca(2+); Xref=ChEBI
Function: The production of the second messenger molecules diacylglycerol (DAG) and inositol 1,4,5-trisphosphate (IP3) is mediated by activated phosphatidylinositol-specific phospholipase C enzymes. In vitro, hydrolyzes PtdIns(4,5)P2 in a Ca(2+)- dependent manner. Triggers intracellular Ca(2+) oscillations in oocytes solely during M phase and is involved in inducing oocyte activation and initiating embryonic development up to the blastocyst stage. Is therefore a strong candidate for the egg- activating soluble sperm factor that is transferred from the sperm into the egg cytoplasm following gamete membrane fusion. May exert an inhibitory effect on phospholipase-C-coupled processes that depend on calcium ions and protein kinase C, including CFTR trafficking and function. {ECO
Similarity: Contains 1 C2 domain. {ECO
Similarity: Contains 1 EF-hand domain. {ECO
Similarity: Contains 1 PI-PLC X-box domain. {ECO
Similarity: Contains 1 PI-PLC Y-box domain. {ECO
Subcellular Location: Nucleus . Cytoplasm, perinuclear region . Note=Exhibits alternative cytoplasmic/nuclear localization during development. Translocates from the pronucleus into cytoplasm upon nuclear envelope breakdown for mitosis and localizes again to the pronucleus at interphase following meiosis and mitosis (By similarity).
Subunit: Interacts via its C2 domain with PtdIns(3)P and, to a lesser extent, PtdIns(5)P in vitro.
Tissue Specificity: Expressed specifically in testis. Weakly expressed in pancreatic-duct cells. Up-regulated in pancreatic- duct cells from patients with cystic fibrosis.
KEGG pathways: Calcium signaling pathway; Oocyte meiosis; Thyroid hormone signaling pathway
Reactome pathways: Synthesis of IP3 and IP4 in the cytosol
GO function: calcium ion binding (IEA); phosphatidylinositol phospholipase C activity (IEA); signal transducer activity (IEA)
GO process: calcium ion transport (IEA); egg activation (IEA); inositol phosphate metabolic process (TAS); intracellular signal transduction (IEA); lipid catabolic process (IEA); multicellular organismal development (IEA); small molecule metabolic process (TAS)
GO component: cytosol (TAS); nucleus (IEA)
Domains: 1-phosphatidylinositol 4,5-bisphosphate phosphodiesterase zeta-1; C2 domain; EF-hand domain; EF-hand domain pair; PLC-like phosphodiesterase, TIM beta/alpha-barrel domain; Phosphoinositide phospholipase C family; Phospholipase C, phosphatidylinositol-specific , X domain; Phospholipase C, phosphatidylinositol-specific, Y domain; Phospholipase C, phosphoinositol-specific, EF-hand-like

Name of this entry: PLCZ1, phospholipase C, zeta 1 (Homo sapiens).